Gemcitabine (part 3 of 3)
Homo sapiens, Comparative Toxicogenomics Database, MeSH D000093542

- Gemcitabine results in increased cell death, in Oropharynx, Cell Line, Tumor (PMID 16546967)
- Gemcitabine results in increased cell death, in Brain, Cell Line, Tumor (PMID 23033007)
- Gemcitabine results in increased cell death, in Thorax, Cell Line, Tumor (PMID 24518598)
- Gemcitabine results in increased cell death, in Lung, Cell Line, Tumor (PMID 24518598)
- [2-(4-morpholinyl)-8-phenyl-4H-1-benzopyran-4-one co-treated with Gemcitabine] affects cell growth, in Bone and Bones, Cell Line, Tumor (PMID 29782821)
- [3-(4-methylphenylsulfonyl)-2-propenenitrile co-treated with Gemcitabine] affects cell growth, in Bone and Bones, Cell Line, Tumor (PMID 29782821)
- Gemcitabine results in decreased cell growth, in Pancreas, Cell Line, Tumor (PMID 26887594, 31627466)
- Gemcitabine results in decreased cell growth, in Bone and Bones, Cell Line, Tumor (PMID 29782821)
- licoricidin promotes the reaction [Gemcitabine results in decreased cell growth], in Bone and Bones, Cell Line, Tumor (PMID 29782821)
- nuciferine promotes the reaction [Gemcitabine results in decreased cell growth], in Pancreas, Cell Line, Tumor (PMID 31627466)
- [Oxygen deficiency results in decreased susceptibility to Gemcitabine] which results in increased cell growth, in Pancreas, Cell Line, Tumor (PMID 26887594)
- [Arsenic Trioxide co-treated with Gemcitabine] results in decreased cell migration, in Pancreas, Cell Line, Tumor (PMID 36400307)
- Gemcitabine results in decreased cell migration, in Pancreas, Cell Line, Tumor (PMID 36400307)
- Alitretinoin promotes the reaction [Gemcitabine results in decreased cell population proliferation], in Pancreas, Cell Line, Tumor (PMID 11590323)
- [Apigenin co-treated with Gemcitabine] results in decreased cell population proliferation, in Pancreas, Cell Line, Tumor (PMID 19142175)
- [Arsenic Trioxide co-treated with Gemcitabine] results in decreased cell population proliferation, in Pancreas, Cell Line, Tumor (PMID 36400307)
- [Betulinic Acid co-treated with Gemcitabine] results in decreased cell population proliferation, in Pancreas, Cell Line, Tumor (PMID 25841339)
- CASC9 protein affects the reaction [Gemcitabine results in decreased cell population proliferation], in Pancreas, Cell Line, Tumor (PMID 35913601)
- Celecoxib promotes the reaction [Gemcitabine results in decreased cell population proliferation], in Pancreas, Cell Line, Tumor (PMID 16060994)
- Cytarabine promotes the reaction [Gemcitabine results in decreased cell population proliferation], in Leukocytes, Mononuclear, Tumor Cells, Cultured (PMID 9172997)
- [Disulfiram co-treated with Copper co-treated with Gemcitabine] results in decreased cell population proliferation, in Brain, Cell Line, Tumor (PMID 23033007)
- [Disulfiram co-treated with Copper] promotes the reaction [Gemcitabine results in decreased cell population proliferation], in Brain, Cell Line, Tumor (PMID 23033007)
- Docetaxel promotes the reaction [Gemcitabine results in decreased cell population proliferation], in Breast, Cell Line, Tumor (PMID 15199526)
- [Gemcitabine co-treated with 1-(2,3-dichlorobenzoyl)-5-methoxy-2-methyl-(2-(mopholin-4-yl)ethyl)-1H-indole] results in decreased cell population proliferation, in Pancreas, Cell Line, Tumor (PMID 21525939)
- [Gemcitabine co-treated with arachidonylcyclopropylamide] results in decreased cell population proliferation, in Pancreas, Cell Line, Tumor (PMID 21525939)
- [Gemcitabine co-treated with IFNA5] results in decreased cell population proliferation, in Pancreas, Cell Line, Tumor (PMID 15320962)
- [Gemcitabine co-treated with KDR] results in decreased cell population proliferation, in Pancreas, Tumor Cells, Cultured (PMID 12385004)
- [Gemcitabine co-treated with N-(2-cyclohexyloxy-4-nitrophenyl)methanesulfonamide] results in decreased cell population proliferation, in Pancreas, Cell Line, Tumor (PMID 11504793)
- [Gemcitabine co-treated with Rimonabant] results in decreased cell population proliferation, in Pancreas, Cell Line, Tumor (PMID 21525939)
- [Gemcitabine co-treated with SU 9516] results in decreased cell population proliferation, in Stomach, Cell Line, Tumor (PMID 19764996)
- [Gemcitabine co-treated with Sulindac] results in decreased cell population proliferation, in Pancreas, Cell Line, Tumor (PMID 11504793)
- Gemcitabine promotes the reaction [Docetaxel results in decreased cell population proliferation], in Breast, Cell Line, Tumor (PMID 15199526)
- Gemcitabine promotes the reaction [Niclosamide results in decreased cell population proliferation], in Pancreas, Cell Line, Tumor (PMID 35115509)
- Gemcitabine results in decreased cell population proliferation, in Leukocytes, Mononuclear, Tumor Cells, Cultured (PMID 9172997)
- Gemcitabine results in decreased cell population proliferation, in Lung, Cell Line, Tumor (PMID 11138460)
- Gemcitabine results in decreased cell population proliferation, in Pancreas, Cell Line, Tumor (PMID 11590323, 15320962, 16060994)
- Gemcitabine results in decreased cell population proliferation, in Bone Marrow, Cell Line, Tumor (PMID 18430611)
- Gemcitabine results in decreased cell population proliferation, in Gallbladder, Cell Line, Tumor (PMID 20422343)
- Gemcitabine results in decreased cell population proliferation, in Urinary Bladder, Cell Line, Tumor (PMID 14981929)
- Gemcitabine results in decreased cell population proliferation, in Epithelial Cells, Cell Line, Tumor (PMID 18840529)
- Gemcitabine results in decreased cell population proliferation, in Cell Line, Tumor (PMID 15728126)
- Gemcitabine results in decreased cell population proliferation, in Breast, Cell Line, Tumor (PMID 15199526)
- Gemcitabine results in decreased cell population proliferation, in Brain, Cell Line, Tumor (PMID 23033007)
- Gemcitabine results in decreased cell population proliferation, in Pancreas, Tumor Cells, Cultured (PMID 20103597)
- [Gemcitabine results in decreased cell population proliferation] which results in decreased expression of PLK1 mRNA, in Pancreas, Tumor Cells, Cultured (PMID 20103597)
- ICI 118551 promotes the reaction [Gemcitabine results in decreased cell population proliferation], in Pancreas, Cell Line, Tumor (PMID 21570961)
- Mastic Resin promotes the reaction [Gemcitabine results in decreased cell population proliferation], in Pancreas, Cell Line, Tumor (PMID 20523344)
- Niclosamide promotes the reaction [Gemcitabine results in decreased cell population proliferation], in Pancreas, Cell Line, Tumor (PMID 35115509)
- [nuciferine results in increased susceptibility to Gemcitabine] which results in decreased cell population proliferation, in Pancreas, Cell Line, Tumor (PMID 31627466)
- nutlin 3 promotes the reaction [Gemcitabine results in decreased cell population proliferation], in Gallbladder, Cell Line, Tumor (PMID 20422343)
- [ON 01910 co-treated with Gemcitabine] results in decreased cell population proliferation, in Pancreas, Tumor Cells, Cultured (PMID 20103597)
- [Paclitaxel co-treated with Gemcitabine] results in decreased cell population proliferation, in Urinary Bladder, Cell Line, Tumor (PMID 14981929)
- Pemetrexed promotes the reaction [Gemcitabine results in decreased cell population proliferation], in Pancreas, Cell Line, Tumor (PMID 20118008)
- [temsirolimus co-treated with Gemcitabine] results in decreased cell population proliferation, in Stomach, Cell Line, Tumor (PMID 19764996)
- [thymoquinone co-treated with Gemcitabine] results in decreased cell population proliferation, in Pancreas, Cell Line, Tumor (PMID 25841339)
- Tretinoin promotes the reaction [Gemcitabine results in decreased cell population proliferation], in Pancreas, Cell Line, Tumor (PMID 11590323)
- [Vorinostat results in increased susceptibility to Gemcitabine] which results in decreased cell population proliferation, in Pancreas, Cell Line, Tumor (PMID 17200334)
- Cadmium Chloride inhibits the reaction [Gemcitabine results in decreased cellular metabolic process], in A549 Cells (PMID 28302721)
- [Cadmium Chloride results in decreased susceptibility to Gemcitabine] inhibits the reaction [Gemcitabine results in decreased cellular metabolic process], in A549 Cells (PMID 28302721)
- [Cannabidiol co-treated with Gemcitabine] promotes the reaction [[Oxygen co-treated with Ozone] results in decreased cellular metabolic process], in Pancreatic Ducts, Cell Line, Tumor (PMID 32992648)
- Cannabidiol promotes the reaction [Gemcitabine results in decreased cellular metabolic process], in Pancreatic Ducts, Cell Line, Tumor (PMID 32992648)
- Gemcitabine promotes the reaction [Cannabidiol promotes the reaction [[Oxygen co-treated with Ozone] results in decreased cellular metabolic process]], in Pancreatic Ducts, Cell Line, Tumor (PMID 32992648)
- Gemcitabine promotes the reaction [pectolinarigenin results in decreased cellular metabolic process], in Urinary Bladder, Cell Line, Tumor (PMID 37393350)
- Gemcitabine results in decreased cellular metabolic process, in Pancreatic Ducts, Cell Line, Tumor (PMID 32992648)
- Gemcitabine results in decreased cellular metabolic process, in Pancreas, Cell Line, Tumor (PMID 31627466, 37183367)
- Gemcitabine results in decreased cellular metabolic process, in Urinary Bladder, Cell Line, Tumor (PMID 38122923)
- Gemcitabine results in decreased cellular metabolic process, in Hep G2 Cells (PMID 38798245)
- Gemcitabine results in decreased cellular metabolic process, in A549 Cells (PMID 28302721)
- Gemcitabine results in increased cellular metabolic process, in Bile Ducts, Cell Line, Tumor (PMID 38000456)
- HMGCR protein affects the reaction [Gemcitabine results in decreased cellular metabolic process], in Pancreas, Cell Line, Tumor (PMID 31627466)
- NOTCH1 protein affects the reaction [Cadmium Chloride inhibits the reaction [Gemcitabine results in decreased cellular metabolic process]], in A549 Cells (PMID 28302721)
- nuciferine promotes the reaction [Gemcitabine results in decreased cellular metabolic process], in Pancreas, Cell Line, Tumor (PMID 31627466)
- [nuciferine results in increased susceptibility to Gemcitabine] which results in decreased cellular metabolic process, in Pancreas, Cell Line, Tumor (PMID 31627466)
- olsalazine promotes the reaction [Gemcitabine results in decreased cellular metabolic process], in Hep G2 Cells (PMID 38798245)
- [olsalazine results in increased susceptibility to Gemcitabine] promotes the reaction [Gemcitabine results in decreased cellular metabolic process], in Hep G2 Cells (PMID 38798245)
- PIF1 protein inhibits the reaction [Gemcitabine results in decreased cellular metabolic process], in Pancreas, Cell Line, Tumor (PMID 37183367)
- SNAI1 protein affects the reaction [Cadmium Chloride inhibits the reaction [Gemcitabine results in decreased cellular metabolic process]], in A549 Cells (PMID 28302721)
- Thymidine inhibits the reaction [PIF1 protein inhibits the reaction [Gemcitabine results in decreased cellular metabolic process]], in Pancreas, Cell Line, Tumor (PMID 37183367)
- Gemcitabine results in increased DNA catabolic process, in Breast, Cell Line, Tumor (PMID 15199526)
- CASC9 protein affects the reaction [Gemcitabine results in decreased growth], in Pancreas, Cell Line, Tumor (PMID 35913601)
- [CASC9 protein affects the susceptibility to Gemcitabine] which affects growth, in Pancreas, Cell Line, Tumor (PMID 35913601)
- Gemcitabine results in decreased growth, in Pancreas, Cell Line, Tumor (PMID 35913601)
- Gemcitabine affects MAPK cascade, in Lung, Cell Line, Tumor (PMID 15476743)
- Gemcitabine results in increased MAPK cascade, in Pancreas, Cell Line, Tumor (PMID 15003513)
- Gemcitabine results in increased negative regulation of cell population proliferation, in Pancreas, Cell Line, Tumor (PMID 23801065)
- Gemcitabine results in increased negative regulation of cell population proliferation, in Breast, Cell Line, Tumor (PMID 27446479)
- geraniol promotes the reaction [Gemcitabine results in increased negative regulation of cell population proliferation], in Pancreas, Cell Line, Tumor (PMID 23801065)
- [[Cadmium Chloride results in increased abundance of Cadmium] which co-treated with Gemcitabine] results in increased negative regulation of DNA repair, in Lung, Bronchi, Epithelial Cells, Cell Line, Transformed (PMID 31390735)
- andrographolide promotes the reaction [Gemcitabine results in increased negative regulation of mitotic cell cycle], in Pancreas, Cell Line, Tumor (PMID 23845849)
- Gemcitabine promotes the reaction [andrographolide results in increased negative regulation of mitotic cell cycle], in Pancreas, Cell Line, Tumor (PMID 23845849)
- Gemcitabine results in increased negative regulation of mitotic cell cycle, in Pancreas, Cell Line, Tumor (PMID 23845849)
- Gemcitabine results in increased negative regulation of mitotic cell cycle, in Pancreatic Ducts, Epithelial Cells, Cell Line, Tumor (PMID 24368982)
- Quercetin promotes the reaction [Gemcitabine results in increased negative regulation of mitotic cell cycle], in Pancreatic Ducts, Epithelial Cells, Cell Line, Tumor (PMID 24368982)
- [OR4D6 gene SNP affects the susceptibility to Gemcitabine] which affects neutrophil homeostasis, in Blood (PMID 26378035)
- Gemcitabine promotes the reaction [Camptothecin results in increased nucleic acid phosphodiester bond hydrolysis] (PMID 12171875)
- Gemcitabine promotes the reaction [TOP1 protein results in increased nucleic acid phosphodiester bond hydrolysis] (PMID 12171875)
- Gemcitabine results in increased nucleic acid phosphodiester bond hydrolysis, in Leukocytes, Cell Line, Tumor (PMID 12479703)
- [DDX53 gene SNP affects the susceptibility to Gemcitabine] which affects platelet formation, in Blood (PMID 26378035)
- andrographolide promotes the reaction [Gemcitabine affects positive regulation of apoptotic process], in Pancreas, Cell Line, Tumor (PMID 23845849)
- Gemcitabine affects positive regulation of apoptotic process, in Pancreas, Cell Line, Tumor (PMID 23845849)
- Gemcitabine promotes the reaction [andrographolide affects positive regulation of apoptotic process], in Pancreas, Cell Line, Tumor (PMID 23845849)
- Gemcitabine promotes the reaction [epigallocatechin gallate affects positive regulation of apoptotic process], in Pancreas, Cell Line, Tumor (PMID 22348037)
- Gemcitabine results in increased positive regulation of apoptotic process, in Lung, Cell Line, Tumor (PMID 26050647)
- Gemcitabine results in increased positive regulation of apoptotic process, in Pancreas, Cell Line, Tumor (PMID 23801065)
- Gemcitabine results in increased positive regulation of apoptotic process, in Mammary Glands, Human, Cell Line, Tumor (PMID 20798217)
- geraniol promotes the reaction [Gemcitabine results in increased positive regulation of apoptotic process], in Pancreas, Cell Line, Tumor (PMID 23801065)
- Quercetin promotes the reaction [Gemcitabine results in increased positive regulation of apoptotic process], in Lung, Cell Line, Tumor (PMID 26050647)
- Active Hexose Correlated Compound promotes the reaction [Gemcitabine results in increased positive regulation of cell death], in Pancreas, Cell Line, Tumor (PMID 24403454)
- [Gemcitabine results in decreased susceptibility to Gemcitabine] inhibits the reaction [Cytarabine results in increased positive regulation of cell death], in Pancreas, Cell Line, Tumor (PMID 25189999)
- [Gemcitabine results in decreased susceptibility to Gemcitabine] inhibits the reaction [Gemcitabine results in increased positive regulation of cell death], in Pancreas, Cell Line, Tumor (PMID 25189999)
- Gemcitabine results in increased positive regulation of cell death, in MCF-7 Cells (PMID 24736981)
- Gemcitabine results in increased positive regulation of cell death, in Pancreas, Cell Line, Tumor (PMID 24403454, 25189999)
- Methotrexate inhibits the reaction [Gemcitabine results in increased positive regulation of cell death], in MCF-7 Cells (PMID 24736981)
- Gemcitabine inhibits the reaction [FGF2 protein results in increased positive regulation of cell migration], in Pancreas, Cell Line, Tumor (PMID 26820381)
- Gemcitabine promotes the reaction [isoquercitrin inhibits the reaction [EGF protein results in increased positive regulation of cell migration]], in Pancreas, Cell Line, Tumor (PMID 26109002)
- Gemcitabine promotes the reaction [isoquercitrin inhibits the reaction [FGF2 protein results in increased positive regulation of cell migration]], in Pancreas, Cell Line, Tumor (PMID 26820381)
- isoquercitrin promotes the reaction [Gemcitabine inhibits the reaction [FGF2 protein results in increased positive regulation of cell migration]], in Pancreas, Cell Line, Tumor (PMID 26820381)
- 4'-methoxy-1-naphthylfenoterol promotes the reaction [Gemcitabine results in decreased positive regulation of cell population proliferation], in Pancreas, Cell Line, Tumor (PMID 27423937)
- [Cisplatin results in decreased response to antineoplastic agent] inhibits the reaction [Gemcitabine results in decreased positive regulation of cell population proliferation], in Lung, Cell Line, Tumor (PMID 24345465)
- Gemcitabine results in decreased positive regulation of cell population proliferation, in Bone and Bones, Cell Line, Tumor (PMID 22580740)
- Gemcitabine results in decreased positive regulation of cell population proliferation, in Lung, Cell Line, Tumor (PMID 24345465)
- Gemcitabine results in decreased positive regulation of cell population proliferation, in Pancreas, Cell Line, Tumor (PMID 27423937)
- Gemcitabine results in increased positive regulation of reactive oxygen species biosynthetic process, in Pancreas, Cell Line, Tumor (PMID 37704181)
- Gemcitabine affects reactive oxygen species biosynthetic process, in Urinary Bladder, Cell Line (PMID 28007550)
- Gemcitabine results in increased reactive oxygen species biosynthetic process, in Urinary Bladder, Cell Line, Tumor (PMID 28007550)
- Acetylcysteine affects the reaction [CASC9 protein affects the reaction [[Gemcitabine affects reactive oxygen species metabolic process] which results in increased abundance of Reactive Oxygen Species]], in Pancreas, Cell Line, Tumor (PMID 35913601)
- CASC9 protein affects the reaction [[Gemcitabine affects reactive oxygen species metabolic process] which results in increased abundance of Reactive Oxygen Species], in Pancreas, Cell Line, Tumor (PMID 35913601)
- Gemcitabine affects reactive oxygen species metabolic process, in Pancreas, Cell Line, Tumor (PMID 35913601)
- [Gemcitabine affects reactive oxygen species metabolic process] which results in increased abundance of Reactive Oxygen Species, in Pancreas, Cell Line, Tumor (PMID 35913601)
- BCL2L1 inhibits the reaction [Gemcitabine results in decreased regulation of mitochondrial membrane potential], in Lung, Cell Line, Tumor (PMID 15726400)
- Gemcitabine results in decreased regulation of mitochondrial membrane potential, in Leukocytes, Cell Line, Tumor (PMID 12479703)
- Gemcitabine results in decreased regulation of mitochondrial membrane potential, in Lung, Cell Line, Tumor (PMID 15726400)
- Gemcitabine results in increased regulation of mitochondrial membrane potential, in Pancreas, Cell Line, Tumor (PMID 15548711)
- Sphingomyelins promotes the reaction [Gemcitabine results in increased regulation of mitochondrial membrane potential], in Pancreas, Cell Line, Tumor (PMID 15548711)
- [TNFSF10 co-treated with Gemcitabine] results in decreased regulation of mitochondrial membrane potential, in Lung, Cell Line, Tumor (PMID 17671697)
- Gemcitabine affects response to antineoplastic agent, in Mammary Glands, Human, Cell Line, Tumor (PMID 20798217)
- [Gemcitabine affects response to antineoplastic agent] which affects the susceptibility to N-(oxo-5,6-dihydrophenanthridin-2-yl)-N,N-dimethylacetamide hydrochloride, in Mammary Glands, Human, Cell Line, Tumor (PMID 20798217)
- Gemcitabine results in decreased response to antineoplastic agent, in Pancreas, Cell Line, Tumor (PMID 25189999)
- [Gemcitabine results in decreased response to antineoplastic agent] which results in decreased susceptibility to Cytarabine, in Pancreas, Cell Line, Tumor (PMID 25189999)
- [Gemcitabine results in decreased response to antineoplastic agent] which results in decreased susceptibility to Gemcitabine, in Pancreas, Cell Line, Tumor (PMID 25189999)
- [Methotrexate results in decreased response to antineoplastic agent] which results in decreased susceptibility to Gemcitabine, in MCF-7 Cells (PMID 24736981)
- [N-(oxo-5,6-dihydrophenanthridin-2-yl)-N,N-dimethylacetamide hydrochloride affects response to antineoplastic agent] which affects the susceptibility to Gemcitabine, in Mammary Glands, Human, Cell Line, Tumor (PMID 20798217)
- [Quercetin results in increased response to antineoplastic agent] which results in increased susceptibility to Gemcitabine, in Lung, Cell Line, Tumor (PMID 26050647)
- [Warfarin results in increased response to antineoplastic agent] which results in increased susceptibility to Gemcitabine, in Pancreas, Cell Line, Tumor (PMID 26206560)
- Gemcitabine promotes the reaction [Niclosamide results in decreased wound healing, spreading of cells], in Pancreas, Cell Line, Tumor (PMID 35115509)
- Gemcitabine results in decreased wound healing, spreading of cells, in Pancreas, Cell Line, Tumor (PMID 35115509)
- Niclosamide promotes the reaction [Gemcitabine results in decreased wound healing, spreading of cells], in Pancreas, Cell Line, Tumor (PMID 35115509)
